MNXR148175: galactolipase

Reaction: 3-beta-D-galactosyl-sn-glycerol + 2 a carboxylate = a 1,2-diacyl-3-O-(beta-D-galactopyranosyl)-sn-glycerol + 2 H2O
Not balanced or not checked.
EC numbers: 3.1.1.26 (galactolipase)

The same reaction in each source database:
- MetaCyc GALACTOLIPASE-RXN: a 1,2-diacyl-3-O-(beta-D-galactopyranosyl)-sn-glycerol + 2 H2O => 2 a carboxylate + 3-beta-D-galactosyl-sn-glycerol + 2 H+
